Reaction: S-adenosyl-L-homocysteine (MNXM1102167) + H(+) (MNXM1) + N(tau)-methylhistamine (MNXM733449) = (S)-S-adenosyl-L-methionine (MNXM1363766) + histamine (MNXM635)
Mass and charge balanced.
Compounds:
- S-adenosyl-L-homocysteine (MNXM1102167; chebi:57856), C14H20N6O5S, charge 0, SMILES NC1=NC=NC2=C1N=CN2[C@@H]1O[C@H](CSCC[C@H]([NH3+])C(=O)[O-])[C@@H](O)[C@H]1O
- H(+) (MNXM1; mnx:PROTON), H, charge 1, SMILES [H+]
- N(tau)-methylhistamine (MNXM733449; chebi:58600), C6H12N3, charge 1, SMILES CN1C=NC(CC[NH3+])=C1
- (S)-S-adenosyl-L-methionine (MNXM1363766; chebi:142094), C15H23N6O5S, charge 1, SMILES C[S@@+](CC[C@H]([NH3+])C(=O)[O-])C[C@H]1O[C@@H](N2C=NC3=C2N=CN=C3N)[C@H](O)[C@@H]1O
- histamine (MNXM635; chebi:58432), C5H10N3, charge 1, SMILES [NH3+]CCC1=CNC=N1

The same reaction in each source database:
- SABIO-RK: S-Adenosyl-L-methionine + Histamine = S-Adenosyl-L-homocysteine + N-Methylhistamine

Names: histamine N-methyltransferase
EC numbers: 2.1.1.8 (histamine N-methyltransferase)
Source identifiers: SABIO-RK 2134
MetaNetX MNXR198518
